Ornithine
Homo sapiens, Comparative Toxicogenomics Database, MeSH D009952

Effects on cell and tissue processes:
- [arsenite affects amino acid metabolic process] which results in increased abundance of Ornithine, in Fetus, Lung, Cell Line (PMID 38703806)
- [Methotrexate affects amino acid metabolic process] which results in increased abundance of Ornithine, in Lymphocytes, Cell Line, Tumor (PMID 36531023)
- [ortho-topolin riboside affects amino acid metabolic process] which results in decreased abundance of Ornithine, in A549 Cells (PMID 35066937)
- [Ribavirin affects amino acid metabolic process] which results in increased abundance of Ornithine, in Lung, Cell Line, Tumor (PMID 36529159)
- [sodium arsenite affects amino acid metabolic process] which results in increased abundance of Ornithine, in Hep G2 Cells (PMID 38734222)
- [bufalin affects organophosphate metabolic process] which results in decreased abundance of Ornithine, in A549 Cells (PMID 36924737)
- [Cantharidin affects regulation of cellular metabolic process] which results in decreased abundance of Ornithine, in Hepatocytes, Cell Line (PMID 32726682)
- Ornithine promotes the reaction [[Ammonium Chloride affects urea metabolic process] which results in increased secretion of Urea], in Hepatocytes, Cells, Cultured, Extracellular Fluid (PMID 32017919)
